Pathway figure: Complement cascade
Paper: Endometrial Gene Expression in Early Pregnancy: Lessons From Human Ectopic Pregnancy. Ricardo F. Savaris, et al. Reprod Sci. ;15(8):797-816. PMC2882188, F3
Text mining of the figure suggests these Homo sapiens genes: MASP2, SERPING1, C4B, C4A, C3, CD59, C9, CR1

Caption: The complement cascade. This figure represents the complement cascade with 3 pathways of the complement cascade represented. The lectin and classical pathways are antigen–antibody complex related, whereas the alternative is continuously activated in blood plasma. The alternative cascade leads to the destruction of host cells. During the mid-secretory phase, DAF is upregulated and inhibits all pathways of the complement cascade. However, in early pregnancy, only the alternative pathway is inhibited by CFH. The intensity of the node color indicates the degree of significant upregulation (red), downregulation (blue) with a cutoff >2-fold; gray nodes represent genes present in the data set, but which did not reach the cutoff; white nodes are genes that belong to the canonical pathway but are not present in the data set. Nodes with double circle have more than one member. The bar graph near the node represents the gene expression in MSE, LSE, and Preg samples, respectively, from left to right. Numbers below nodes represent fold change between Preg and MSE (upper lane), and P value (bottom lane). C indicates complement component; M, mannose-binding lectin (protein C) 2, soluble (opsonic defect; SERPING1, serpin peptidase inhibitor, clade G (C1 inhibitor), member 1 (angioedema, hereditary); MASP, manna-binding lectin serine peptidase; BF, complement factor B; DAF, decay accelerating factor for complement; MCP, CD46 molecule, complement regulatory protein; CR1, complement component (3b/4b) receptor 1; DF, complement factor D (adipsin); IF, complement factor I; HF1, complement factor H; MSE, mid-secretory endometrium; LSE, late secretory endometrium; Preg, tubal ectopic pregnancy.Source: Copyright © 2000–2007 Ingenuity Systems, Inc. All rights reserved.
